Glycine biosynthesis in Lactiplantibacillus plantarum (strain ATCC BAA-793 / NCIMB 8826 / WCFS1) (Lactobacillus plantarum)

Class: Amino-acid biosynthesis

Sub-pathway: glycine from L-serine
Step 1 of 1: Serine hydroxymethyltransferase, gene glyA (lp_2375), UniProt Q88UT5, EC 2.1.2.1
  (6R)-5,10-methylene-5,6,7,8-tetrahydrofolate + glycine + H2O = (6S)-5,6,7,8-tetrahydrofolate + L-serine [RHEA:15481]
  Cofactors: pyridoxal 5'-phosphate
  Location: Cytoplasm
  Evidence for the pathway: by sequence model
